Enzyme: exodeoxyribonuclease I
EC 3.1.11.1
Class: Hydrolases > Acting on ester bonds > Exodeoxyribonucleases producing 5'-phosphomonoesters
Also called: Escherichia coli exonuclease I; E. coli exonuclease I; exonuclease I

## Reaction
- Exonucleolytic cleavage in the 3'- to 5'-direction to yield nucleoside 5'-phosphates

## Comment
- Preference for single-stranded DNA. The Escherichia coli enzyme hydrolyses glucosylated DNA.

## Orthologs
- exodeoxyribonuclease I (sbcB, exoI, K01141): E. coli sbcB
- Straboviridae exodeoxyribonuclease (dexA, K26049)
- exonuclease 3'-5' domain-containing protein 2 (EXD2, K20777): human EXD2

## History
- EC 3.1.11.1 created 1972 as EC 3.1.4.25, transferred 1978 to EC 3.1.11.1

## References
- Blakesley RW et al. Duplex regions in "single-stranded" phiX174 DNA are cleaved by a restriction endonuclease from Haemophilus aegyptius. J Biol Chem 252:7300-6 (1977) PMID:71298
- Kelley RB et al. Excision of thymine dimers and other mismatched sequences by DNA polymerases of Escherichia coli. Nature 224:495-501 (1969)
- LEHMAN IR and NUSSBAUM AL. THE DEOXYRIBONUCLEASES OF ESCHERICHIA COLI. V. ON THE SPECIFICITY OF EXONUCLEASE I (PHOSPHODIESTERASE). J Biol Chem 239:2628-36 (1964) PMID:14235546
